Pathway figure: Artificial methanol-utilizing pathways for methanol assimilations
Paper: Advances in synthetic biology for engineering methylotrophic microbial cell factories. Liang Guo, et al. J Bacteriol. 2026 Mar;208(3). PMC13001265, F3

Caption: Overview of artificial methanol-utilizing pathways for methanol assimilations. (A) Schematic of the synthetic formolase pathway. (B) Schematic of the synthetic acetyl-CoA pathway. (C) Schematic of the synthetic methanol assimilation pathway. Solid arrows represent single-step reactions; dashed arrows indicate multi-step conversions. Abbreviations: ACE: acetyl-CoA synthase; ACDH: acetaldehyde dehydrogenase; FLS: formolase; DHAK: dihydroxyacetone kinase; GALS: glycolaldehyde synthase; ACPS: acetylphosphate synthase; PTA: phosphate acetyltransferase; MDH: methanol dehydrogenase; HAS: hexulose-6-phosphate synthase; PHI: hexulose phosphate isomerase; FPK: fructose-6-phosphate phosphoketolase; PTA: phosphotransacetylase; FALD: formaldehyde; DHA: dihydroxyacetone; DHAP: dihydroxyacetone-phosphate; GALD: glycolaldehyde; AcP: acetyl-phosphate; GALD: glycolaldehyde; H6P: hexose-6-phosphate; F6P: fructose 6-phosphate; E4P: erythrose 4-phosphate
